luteolin glycosides biosynthesis (MetaCyc pathway; reactions matched in BKMS-react)

- flavanone 7-O-beta-glucosyltransferase (EC 2.4.1.185) [Homo sapiens UGT3A2; Mus musculus Ugt3a2]; luteolin 7-O-glucuronosyltransferase (EC 2.4.1.189); flavonol 7-O-beta-glucosyltransferase (EC 2.4.1.237) [Arabidopsis thaliana UGT71C1, UGT71C4, UGT73B2, UGT74F1, UGT76E12, UGT89B1]; phenol beta-glucosyltransferase (EC 2.4.1.35); phlorizin synthase (EC 2.4.1.357); flavone 7-O-beta-glucosyltransferase (EC 2.4.1.81); apigenin 4'-O-glucoside 7-O-glucosyltransferase (EC 2.4.1.B85): UDP-glucose + 5,7,3',4'-tetrahydroxyflavone = UDP + 7-O-beta-D-glucosyl-5,7,3',4'-tetrahydroxyflavone
   note: flavone 7-O-beta-glucosyltransferase; natural substrates
   ids: KEGG R03588; MetaCyc FLAVONE-7-O-BETA-GLUCOSYLTRANSFERASE-RXN; SABIO-RK 13062; BRENDA BR44253
- flavanone 7-O-glucoside 2''-O-beta-L-rhamnosyltransferase (EC 2.4.1.236): Luteolin 7-O-beta-D-glucoside + UDP-L-rhamnose <=> Scolymoside + UDP
   note: flavanone 7-O-glucoside 2''-O-beta-L-rhamnosyltransferase; natural substrates
   ids: KEGG R06829; MetaCyc RXN-5004
-  (EC 2.4.1): UDP-alpha-D-glucose + luteolin 7-O-beta-D-glucoside = luteolin-7-O-gentiobioside + UDP + H+
   note: natural substrates
   ids: MetaCyc RXN-13801
Gene names in square brackets are Swiss-Prot proteins with that EC number.